Organism: Homo sapiens

Receptors in cell-cell communication lists:
- ADRA2A (Alpha-2A adrenergic receptor): listed by MetaLinksDB; metabolite activation; score 900
- ADRA2C (Alpha-2C adrenergic receptor): listed by MetaLinksDB; metabolite activation; score 900
- AVPR2 (Vasopressin V2 receptor): listed by MetaLinksDB; metabolite binding; score 900
- CSF1R (Macrophage colony-stimulating factor 1 receptor): listed by MetaLinksDB; metabolite activation; score 907
- EGFR (Epidermal growth factor receptor): listed by MetaLinksDB; metabolite binding; score 947; metabolite activation
- ERBB2 (Receptor tyrosine-protein kinase erbB-2): listed by MetaLinksDB; metabolite binding; score 924
- F2R (Proteinase-activated receptor 1): listed by MetaLinksDB; metabolite binding; score 900
- F2RL2 (Proteinase-activated receptor 3): listed by MetaLinksDB; metabolite binding; score 900
- F2RL3 (Proteinase-activated receptor 4): listed by MetaLinksDB; metabolite binding; score 900; metabolite activation
- FZD2 (Frizzled-2): listed by MetaLinksDB; metabolite binding; score 900
- FZD3 (Frizzled-3): listed by MetaLinksDB; metabolite binding; score 900
- FZD4 (Frizzled-4): listed by MetaLinksDB; metabolite binding; score 900
- FZD5 (Frizzled-5): listed by MetaLinksDB; metabolite binding; score 908
- FZD6 (Frizzled-6): listed by MetaLinksDB; metabolite binding; score 900
- GLP1R (Glucagon-like peptide 1 receptor): listed by MetaLinksDB; metabolite binding; score 900
- GUCY1A1 (Guanylate cyclase soluble subunit alpha-1): listed by MetaLinksDB; metabolite activation; score 930
- GUCY1A2 (Guanylate cyclase soluble subunit alpha-2): listed by MetaLinksDB; metabolite activation; score 934
- GUCY1B1 (Guanylate cyclase soluble subunit beta-1): listed by MetaLinksDB; metabolite activation; score 943
- GUCY2C (Guanylyl cyclase C): listed by MetaLinksDB; metabolite activation; score 920
- GUCY2D (Retinal guanylyl cyclase 1): listed by MetaLinksDB; metabolite activation; score 933
- GUCY2F (Retinal guanylyl cyclase 2): listed by MetaLinksDB; metabolite activation; score 920
- ITGA1 (Integrin alpha-1): listed by MetaLinksDB; metabolite activation; score 900
- ITGA2B (Integrin alpha-IIb): listed by MetaLinksDB; metabolite binding; score 910
- ITGB1 (Integrin beta-1): listed by MetaLinksDB; metabolite activation; score 921
- KIT (Mast/stem cell growth factor receptor Kit): listed by MetaLinksDB; metabolite activation; score 912
- MET (Hepatocyte growth factor receptor): listed by MetaLinksDB; metabolite binding; score 919
- NTRK1 (High affinity nerve growth factor receptor): listed by MetaLinksDB; metabolite binding; score 911
- OPRM1 (Mu-type opioid receptor): listed by MetaLinksDB; metabolite binding; score 942
- P2RY1 (P2Y purinoceptor 1): listed by MetaLinksDB; metabolite binding; score 932
- P2RY12 (P2Y purinoceptor 12): listed by MetaLinksDB; metabolite binding; score 900
- P2RY4 (P2Y purinoceptor 4): listed by MetaLinksDB; metabolite activation; metabolite binding; score 900
- PTGIR (Prostacyclin receptor): listed by MetaLinksDB; metabolite binding; score 908
- RIGI (Antiviral innate immune response receptor RIG-I): listed by MetaLinksDB; metabolite binding; score 818
- S1PR1 (Sphingosine 1-phosphate receptor 1): listed by MetaLinksDB; metabolite activation; score 900
- SLC25A18 (Mitochondrial glutamate carrier 2): listed by MetaLinksDB; metabolite activation; score 900
- SLC25A22 (Mitochondrial glutamate carrier 1): listed by MetaLinksDB; metabolite activation; score 900
- TBXA2R (Thromboxane A2 receptor): listed by MetaLinksDB; metabolite binding; score 931

Ligand: Guanosine triphosphate